Pathway: acetyl-CoA biosynthesis
Organism: Salmonella typhi

Class: Metabolic intermediate biosynthesis

Sub-pathway: acetyl-CoA from acetate
Step 1 of 2: Acetate kinase, gene ackA (STY2567), UniProt P63412, EC 2.7.2.1
  acetate + ATP = acetyl phosphate + ADP [RHEA:11352]
  Cofactors: Mg(2+), Mn(2+)
  Location: Cytoplasm
  Evidence for the pathway: by sequence model
